Viridiplantae: enzymatic reactions outside pathways, EC 6.4

Source: PlantCyc

Reactions:
- ATP + acetyl-CoA + hydrogen carbonate => ADP + phosphate + malonyl-CoA + H+ (EC 6.4.1.2; ACETYL-COA-CARBOXYLTRANSFER-RXN)
   enzyme: acetyl-CoA carboxylase [Arabidopsis thaliana], encoded by AT5G35360 + AT5G16390; located in plastid
